A KEGG ortholog group

Functional classification
  KEGG Orthology (KO) > Not Included in Pathway or Brite > Unclassified: metabolism > Enzymes with EC numbers
  Enzymes > 4. Lyases > 4.2  Carbon-oxygen lyases > 4.2.3  Acting on phosphates > 4.2.3.163  (+)-corvol ether B synthase
  Enzymes > 4. Lyases > 4.2  Carbon-oxygen lyases > 4.2.3  Acting on phosphates > 4.2.3.171  (+)-corvol ether A synthase

The ortholog described above: (+)-corvol ether B/A synthase
KEGG ortholog K23023
EC: 4.2.3.163, 4.2.3.171

References
  Rabe P et al. Structures and Biosynthesis of Corvol Ethers--Sesquiterpenes from the Actinomycete Kitasatospora setae. Angew Chem Int Ed Engl 54:6041-5 (2015) doi:10.1002/anie.201501119
